(2E)-hexadecenal + NAD(+) + H2O = (E)-hexadec-2-enoate + NADH + 2 H(+)
Rhea reaction RHEA:36135

Left side:
- (2E)-hexadecenal [trans-hexadec-2-enal]: CHEBI:17585; formula C16H30O, charge 0; SMILES CCCCCCCCCCCCC/C=C/C=O
- NAD(+) [NAD(1−)]: CHEBI:57540; formula C21H26N7O14P2, charge -1; SMILES NC(=O)c1ccc[n+]([C@@H]2O[C@H](COP(=O)([O-])OP(=O)([O-])OC[C@H]3O[C@@H](n4cnc5c(N)ncnc54)[C@H](O)[C@@H]3O)[C@@H](O)[C@H]2O)c1
- H2O [water]: CHEBI:15377; formula H2O, charge 0; SMILES O
Right side:
- (E)-hexadec-2-enoate: CHEBI:72745; formula C16H29O2, charge -1; SMILES CCCCCCCCCCCCC/C=C/C(=O)[O-]
- NADH [NADH(2−)]: CHEBI:57945; formula C21H27N7O14P2, charge -2; SMILES NC(=O)C1=CN([C@@H]2O[C@H](COP(=O)([O-])OP(=O)([O-])OC[C@H]3O[C@@H](n4cnc5c(N)ncnc54)[C@H](O)[C@@H]3O)[C@@H](O)[C@H]2O)C=CC1
- 2 x H(+) [hydron]: CHEBI:15378; formula H, charge 1; SMILES [H+]
Reaction SMILES (left to right): [H]C(=O)/C=C/CCCCCCCCCCCCC.NC(=O)C1=CC=C[N+]([C@@H]2O[C@H](COP(=O)([O-])OP(=O)([O-])OC[C@H]3O[C@@H](N4C=NC5=C4N=CN=C5N)[C@H](O)[C@@H]3O)[C@@H](O)[C@H]2O)=C1.[H]O[H]>>CCCCCCCCCCCCC/C=C/C(=O)[O-].NC(=O)C1=CN([C@@H]2O[C@H](COP(=O)([O-])OP(=O)([O-])OC[C@H]3O[C@@H](N4C=NC5=C4N=CN=C5N)[C@H](O)[C@@H]3O)[C@@H](O)[C@H]2O)C=CC1.[H+].[H+]
Status: approved, chemically balanced.
Gene Ontology function: GO:0050061 long-chain fatty aldehyde dehydrogenase (NAD+) activity
Cross-references: MetaCyc RXN-16656
Specific form of: a long-chain fatty aldehyde + NAD(+) + H2O = a long-chain fatty acid + NADH + 2 H(+) (RHEA:10652)

Enzymes curated in Swiss-Prot (9 proteins, 6 organisms):
- Homo sapiens (Human): ALDH3B1, Aldehyde dehydrogenase family 3 member B1 (P43353; physiological direction left-to-right; experimental; PMID:23721920); ALDH3A2, Aldehyde dehydrogenase family 3 member A2 (P51648; experimental; PMID:22633490)
- Bos taurus (Bovine): ALDH3B1, Aldehyde dehydrogenase family 3 member B1 (Q1JPA0; physiological direction left-to-right; by similarity)
- Macaca fascicularis (Crab-eating macaque) (Cynomolgus monkey): ALDH3A2, Aldehyde dehydrogenase family 3 member A2 (Q60HH8; by similarity)
- Mus musculus (Mouse): Aldh3a2, Aldehyde dehydrogenase family 3 member A2 (P47740; by similarity); Aldh3b1, Aldehyde dehydrogenase family 3 member B1 (Q80VQ0; physiological direction left-to-right; by similarity)
- Pongo abelii (Sumatran orangutan) (Pongo pygmaeus abelii): ALDH3A2, Aldehyde dehydrogenase family 3 member A2 (Q5RF60; by similarity)
- Rattus norvegicus (Rat): Aldh3a2, Aldehyde dehydrogenase family 3 member A2 (P30839; by similarity); Aldh3b1, Aldehyde dehydrogenase family 3 member B1 (Q5XI42; physiological direction left-to-right; by similarity)

Literature: PMID:22633490
